MNXR114483: ATP:2-epi-5-epi-valiolone 7-phosphotransferase

Reaction: 2-epi-5-epi-valiolone 7-phosphate (MNXM145835) + H(+) (MNXM1) + ADP (MNXM40333) = ATP (MNXM3) + 2-epi-5-epi-valiolone (MNXM9820)
Mass and charge balanced.
Compounds:
- 2-epi-5-epi-valiolone 7-phosphate (MNXM145835; chebi:84362), C7H11O9P, charge -2, SMILES O=C1C[C@@](O)(COP(=O)([O-])[O-])[C@@H](O)[C@H](O)[C@@H]1O
- H(+) (MNXM1; mnx:PROTON), H, charge 1, SMILES [H+]
- ADP (MNXM40333; chebi:456216), C10H12N5O10P2, charge -3, SMILES NC1=NC=NC2=C1N=CN2[C@@H]1O[C@H](COP(=O)([O-])OP(=O)([O-])[O-])[C@@H](O)[C@H]1O
- ATP (MNXM3; chebi:30616), C10H12N5O13P3, charge -4, SMILES NC1=NC=NC2=C1N=CN2[C@@H]1O[C@H](COP(=O)([O-])OP(=O)([O-])OP(=O)([O-])[O-])[C@@H](O)[C@H]1O
- 2-epi-5-epi-valiolone (MNXM9820; chebi:84187), C7H12O6, charge 0, SMILES O=C1C[C@@](O)(CO)[C@@H](O)[C@H](O)[C@@H]1O
EC numbers: 2.7.1.188 (2-epi-5-epi-valiolone 7-kinase)

The same reaction in each source database:
- KEGG R11185 (ATP:2-epi-5-epi-valiolone 7-phosphotransferase): ATP + 2-epi-5-epi-Valiolone <=> ADP + 2-epi-5-epi-Valiolone 7-phosphate
- MetaCyc RXN-16279: ATP + 2-epi-5-epi-valiolone = ADP + 2-epi-5-epi-valiolone 7-phosphate + H+
- Rhea 44364: 2-epi-5-epi-valiolone + ATP = 2-epi-5-epi-valiolone 7-phosphate + ADP + H(+)
- ModelSEED rxn46783: ATP + 2-epi-5-epi-valiolone = ADP + H+ + (2S,3S,4S,5R)-2,3,4,5-tetrahydroxy-5-(phosphooxymethyl)cyclohexanone
